SDF2
Organism: Homo sapiens
Identifier: Q99470
Protein name: Stromal cell-derived factor 2

Regulation collected from pathway and interaction resources:
1. AR (Androgen receptor) regulates transcription of SDF2 [DoRothEA-reviews, DoRothEA confidence A; PMID 17721441]
2. E2F4 (Transcription factor E2F4) regulates transcription of SDF2 [HTRIdb; PMID 17531812]

Intercellular roles and location: intracellular, secreted